Relations of Homo sapiens ZNF664 in Comparative Toxicogenomics Database, through Pathway Commons
Gene-to-gene relations here were derived automatically, often by joining two papers through a shared chemical. They need not mean that one gene acts on the other.

ZNF664 has its expression controlled by NOG [PMID 27188386].
ZNF664 is affected by 3,3',5-triiodo-L-thyronine [PMID 23397585]; CGP 52608 [PMID 28238834]; all-trans-retinoic acid [PMID 33167477]; aristolochic acid A [PMID 33212167]; atrazine [PMID 22378314]; benzo[a]pyrene [PMID 27901495]; cadmium dichloride [PMID 26472689]; cobalt dichloride [PMID 19320972]; cyclosporin A [PMID 20106945, 27989131]; diethylstilbestrol [PMID 36621641]; dorsomorphin [PMID 27188386]; doxorubicin [PMID 29803840]; entinostat [PMID 26272509, 27188386]; sodium arsenite [PMID 28595984, 34032870]; sunitinib [PMID 31533062]; valproic acid [PMID 23527032, 29154799].
ZNF664 is in a complex with RORA.